Curated chemical-gene interactions, Comparative Toxicogenomics Database
Organism: Rattus

Interactions in context:
- ABCB11 protein affects the transport of the compound (PMID 15297262)
- SLC10A1 protein affects the transport of the compound (PMID 15297262)

Compound: Cholates (MeSH D020355)
